# SEC23IP
Type: protein
Organism: Homo sapiens
Identifier: Q9Y6Y8
Protein name: SEC23-interacting protein

Targets:
- SEC23IP up-regulates the activity of SEC23A by binding. PMID 10400679
- SEC23IP up-regulates the activity of SEC23B by binding. PMID 10400679
- SEC23IP up-regulates the quantity of 1-acyl-sn-glycerol 3-phosphate (small molecule) by chemical modification. PMID 22922100
- SEC23IP up-regulates the quantity of long-chain fatty acid anion (small molecule) by chemical modification. PMID 22922100
- SEC23IP down-regulates the quantity of phosphatidic acid (small molecule) by chemical modification. PMID 22922100